MNXR193070: N,N-dimethyl phenylurea N-demethylase

Reaction: 3-(4-chlorophenyl)-1-methylurea (MNXM1120445) + formaldehyde (MNXM1364673) + 2 an oxidized ferredoxin [iron-sulfur] cluster (MNXM178) + H2O (WATER) = 2 a reduced ferredoxin [iron-sulfur] cluster (MNXM169) + 2 H(+) (MNXM1) + monuron (MNXM62519) + O2 (MNXM735438)
Mass and charge balanced.
EC numbers: 1.14.15.38 (N,N-dimethyl phenylurea N-demethylase)

The same reaction in each source database:
- MetaCyc RXN-21361: monuron + 2 a reduced ferredoxin [iron-sulfur] cluster + dioxygen + 2 H+ => N'-(4-chlorophenyl)-N-methylurea + formaldehyde + 2 an oxidized ferredoxin [iron-sulfur] cluster + H2O
